Mknk2 (MGI:MGI:894279)
Organism: Mus musculus
Type: Gene Ontology causal activity model

Annotated activities:
- Mknk2 acts causally upstream of or within extrinsic apoptotic signaling pathway in absence of ligand (occurs in fibroblast) [genetic interaction: PMID 17903173]